Caption: Relative Innate and Adaptive Immune Mechanisms in HLH Spectrum Pathology.Immunodeficiency State (Primary HLH) Vs Immunocompetency State (MAS/sHLH.COVID-19 Immunodeficiency State Vs Immunocompetency State.The HLH responses can occur in the setting of both immunodeficiency states and in immunocompetence settings and following adaptive immune system engineering (Panel A and B in blue). In humans with defects in NK and CD8+ T-cells, the inability to kill virally infected cells results in primary HLH with hyper-cytokinaemia that can't be cured with anti-cytokine strategies as genetic defect typically in perforin pathway machinery makes pathogen elimination impossible [] (Panel A). In CAR-T cell therapy hyper proliferating engineered T-cells may drive MAS/sHLH that only lasts for the duration of the presence of detectable tumour antigen (Panel B). Similar mechanisms may occur in sJIA or autoimmune diseases, but this remains to be fully defined. This model is based on the immunological disease continuum modified for gain or loss of function in innate or adaptive immunity (Reference ).When COVID-19 hyper-inflammatory or cytokine storm reactions are viewed through the lens of primary and secondary HLH, it is noteworthy that virally induced immunosuppression may play a key role (Panel C). Coronavirus family members including COVID-19 pneumonia is associated with robust interferon suppression, blood lymphopenia including NK cell abnormalities. Such scenarios likely drive macrophage infiltration and the “second wave” of non-type-1 interferon pathway cytokines including IL-6, IL-1, IL-18, INFγ, GM-CSF and others that lead to a blood hyper-cytokinaemic picture (Panel B). It remains to be seen how many cases of COVID-19 related fatalities have mutations in genes associated with the primary HLH disorders and thus closely resemble primary HLH (Panel A). Based on persistent viral shedding from the respiratory tract during CORVID-19 related disease, then an exaggerated immune response including IFN driven and T-cell driven responses that clears the virus but induces pulmonary immune system collateral damage and ARDS offers an explanation for the more typical MAS/sHLH phenotype. Viral clearance in the face of marked hyper-inflammation would be expected in the face of brisk anti-viral antigen responses.
Paper: The Role of Cytokines including Interleukin-6 in COVID-19 induced Pneumonia and Macrophage Activation Syndrome-Like Disease. Dennis McGonagle, et al. Autoimmun Rev. 2020 Jun;19(6):102537-102537. PMC7195002, F3
Pathway figure: Cytokines including Interleukin-6 in COVID-19 induced Pneumonia and Macrophage Activation Syndrome-Like Disease
